Data on one enzyme class from the literature (BRENDA) (part 4 of 22)
Reaction: phosphatidylcholine + H2O = 1-acylglycerophosphocholine + a carboxylate
Inhibitors (-) in Homo sapiens: 4-[(2-oxohexadecanoyl)amino]butanoic acid (reduces the cellular release of arachidonic acid by 52%) [Barbayianni 2009]; AX006 (inhibits GIVA cPLA2) [Barbayianni 2009]; AX048 (inhibits GIVA cPLA2 and GVIA iPLA2) [Barbayianni 2009]; ethyl (2E,4S)-4-[(2-oxohexadecanoyl)amino]oct-2-enoate (reduces the cellular release of arachidonic acid by 16%) [Barbayianni 2009]; methyl N-(2-oxohexadecanoyl)glycinate (reduces the cellular release of arachidonic acid by 30%) [Barbayianni 2009]; replacement of the amino acid unit of a 2-oxoamide inhibitor by a dipeptide unit may shift the selectivity in favour of GVIA iPLA2 [Barbayianni 2009]; N-(2-oxododecanoyl)-L-norleucine (reduces the cellular release of arachidonic acid by 21%) [Barbayianni 2009]; tert-butyl 5-[(2-oxohexadecanoyl)amino]pentanoate (reduces the cellular release of arachidonic acid by 11%) [Barbayianni 2009]; SB435495 (SB435495-treated oxidized low density lipoprotein has nearly undetectable lp-PLA2 activity. Completely inhibits lp-PLA2 enzyme activity in the whole culture media of THP-1 cells with 0.0001 mM) [Wang 2010]; SB480848 (darapladib, completely inhibits lp-PLA2 enzyme activity in the whole culture media of THP-1 cells with 0.0001 mM) [Wang 2010]; 1-palmitylthio-2-palmitoylamido-1,2-dideoxy-sn-glycero-3-phosphorylcholine (competitive inhibitor toward sPLA2, dose-dependent inhibition) [Chalbot 2009]; is not inhibited by bromoenol lactone or AACOCF3 (arachidonyl trifluoromethyl ketone) [Chalbot 2009]; (3-aminooxalyl-1-benzyl-2-ethyl-6-methyl-1H-indol-4-yl)oxyacetic acid methyl ester (LY374388, potent sPLA2 inhibitor) [Garcia-Garcia 2009]; 1-H-indole-3-glyoxamide (varespladib methyl, potent sPLA2 inhibitor) [Garcia-Garcia 2009]; 3-[1-benzyl-3-(carbamoylmethyl)-2-ethylindol-5-yl]oxypropylphosphonic acid (LY311727, potent sPLA2 inhibitor) [Garcia-Garcia 2009]; darapladib (inhibits Lp-PLA2 activity by 59%) [Garcia-Garcia 2009]; indoxam (most potent sPLA2 inhibitor) [Garcia-Garcia 2009]; Me-Indoxam (most potent sPLA2 inhibitor) [Garcia-Garcia 2009]; substituted indoles and indolizines are the most potent sPLA2 inhibitors [Garcia-Garcia 2009]; sodium 2-(1-benzyl-2-ethyl)-3-oxamoylindol-4-yl oxyacetate (varespladib sodium or LY315920, most potent sPLA2 inhibitor) [Garcia-Garcia 2009]; genistein (inhibits sPLA(2) enzymes of inflammatory exudates in a concentration dependent manner. Increasing the Ca2+ concentration from 2.5 to 15 mM and substrate concentration up to 0.000120 mM does not alter the level of inhibition) [Dharmappa 2010]
Inhibitors (-) in Homo sapiens: arachidonyl trifluoromethyl ketone (AACOCF3, inhibits release of [3H]arachidonic acid by a 0.01 mM concentration) [Gubern 2008]; methylarachidonyl fluorophosphonate (inhibits release of [3H]arachidonic acid by a 0.01 mM concentration) [Gubern 2008]; bromoenol lactone does not inhibit release of [3H]arachidonic acid by a 0.01 mM concentration [Gubern 2008]; pyrrolidine-2 (inhibits release of [3H]AA by a 0.001 mM concentration) [Gubern 2008]; AACOCF3 (significantly inhibits IL-1beta-stimulated prostaglandin E2 synthesis) [Lee 2010]; (3S)-4-[(4-benzylphenyl)sulfanyl]-3-[(7-phenylheptanoyl)amino]butane-1-sulfonic acid (bioisosteric replacements, binding energy of -22.05 kJ/mol) [Mouchlis 2010]; (3S)-4-[(4-benzylphenyl)sulfanyl]-3-[(7-phenylheptanoyl)amino]butyl phosphonic acid (bioisosteric replacements, binding energy of -19.76 kJ/mol) [Mouchlis 2010]; (3S)-4-[(4-benzylphenyl)sulfanyl]-3-[[7-(4-hydroxyphenyl)heptanoyl]amino]butane-1-sulfonic acid (bioisosteric replacements, molecular structure is characterized by a chiral centre of absolute (R)-configuration, four carbons in the R1 chain, a hydroxyl group as a substituent in the para-position of the phenyl ring in R1 chain and a sulphonate group instead of the carboxylate group, indicates the highest binding energy (-29.1 kJ/mol) than all the other analogues and the prototype) [Mouchlis 2010]; (4R)-5-[(4-benzylphenyl)sulfanyl]-4-[(7-phenylheptanoyl)amino]pentanoic acid ((R)-configuration of FPL67047XX, binding energy of -19.5 kJ/mol) [Mouchlis 2010]; (4S)-5-[(4-benzylphenyl)sulfanyl]-4-[(5-phenylpentanoyl)amino]pentanoic acid (decreased carbon chain length between the amide group and the aromatic ring of the R1 chain, binding energy of -22.02 kJ/mol) [Mouchlis 2010]; (4S)-5-[(4-benzylphenyl)sulfanyl]-4-[[7-(4-hydroxyphenyl)heptanoyl]amino]pentanoic acid (substituents in the para-position of the aromatic ring R1, higher binding energy (-27.61 kJ/mol) than the prototype and all the other analogues except structure 9) [Mouchlis 2010]; (4S)-5-[(4-benzylphenyl)sulfanyl]-4-[[7-(4-methoxyphenyl)heptanoyl]amino]pentanoic acid (substituents in the para-position of the aromatic ring R1, binding energy of -22.23 kJ/mol) [Mouchlis 2010]; (4S)-5-[(4-benzylphenyl)sulfanyl]-4-[[7-(4-nitrophenyl)heptanoyl]amino]pentanoic acid (substituents in the para-position of the aromatic ring R1, binding energy of -20.25 kJ/mol) [Mouchlis 2010]; FPL67047XX (used as a prototype structure with a binding energy of -18.96 kJ/mol) [Mouchlis 2010]
Inhibitors (-) in Homo sapiens: the (R)-enantiomer presents higher binding energy than the (S)-FPL67047XX inhibitor. The decrease of the number of carbon atoms of the R1 chain increases the binding energy. The insertion of a hydroxyl group in the para-position of the aromatic ring of R1 chain increases the binding energy. The optimum number of carbon atoms in the amino acid part of the ligand is three. The sulphonate group presents the most favourable interactions in comparison with carboxylate and phosphonate groups and the aromatic chains are essential for the binding activity because the phenyl rings participate in tilted-T aromatic (PiPi) stacking and aromatic/aliphatic interactions [Mouchlis 2010]; inhibition of JNK activity inhibits the translocation of cPLA2alpha to phagosomal membranes [Casas 2009]; bromoenol lactone (specific iPLA2 inhibitor, which completely suppresses fMLP-induced generation of superoxide. Completely blocks superoxide generation in neutrophils from healthy and diabetic subjects. Exogeneous arachidonic acid rescues neutrophil superoxide inhibition by partly restoring NADPH oxidase activity, resulting in superoxide generation) [Ayilavarapu 2010]; pyrrolidine-1 (specific cPLA2 inhibitor, does not inhibit the superoxide generation in healthy neutrophils) [Ayilavarapu 2010]; arachidonyl trifluoromethylketone (causes inhibition to baseline level of gIVaPLA2 activity caused by IL-8/CXCL8) [Meliton 2010]; inhibition of gIVaPLA2 blocks the deformability and subsequent migration of polymophonuclear leukocytes caused by IL-8/CXCL8 [Meliton 2010]; pyrrophenone (potent gIVaPLA2 inhibitor, attenuates gIVaPLA2 activity in concentration-dependent manner) [Meliton 2010]; bromoenollactone (is not specific for GVIA PLA2 and actually functions through activation of the inhibitor by GVIA PLA2 followed by nonspecific covalent modification of cysteine residues in all proximally located enzymes) [Burke 2009c]; catechin (reaches 50% inhibition at concentrations of 2.5 mM) [Dreiseitel 2009]; cyanidin (mixed competitive and noncompetitive inhibition, partial hyperbolic type of inhibition) [Dreiseitel 2009]; delphinidin (mixed competitive and noncompetitive inhibition, complete inhibition) [Dreiseitel 2009]; malvidin (partial competitive inhibition) [Dreiseitel 2009]; anthocyanidins exhibit the best inhibitory effects on PLA2, whereas inhibitory properties of anthocyanins are less pronounced [Dreiseitel 2009]; pelargonidin (mixed competitive and noncompetitive inhibition, complete inhibition) [Dreiseitel 2009]
Inhibitors (-) in Homo sapiens: peonidin (mixed competitive and noncompetitive inhibition, partial hyperbolic type of inhibition) [Dreiseitel 2009]; petunidin (mixed competitive and noncompetitive inhibition, partial hyperbolic type of inhibition) [Dreiseitel 2009]; protocatechuic acid (reaches 50% inhibition at concentrations of 3.3 mM) [Dreiseitel 2009]; thioetheramide phosphatidylcholine (exhibits complete competitive inhibition) [Dreiseitel 2009]; sphingomyelin (suppresses the activating effect of oxidized palmitoyl arachidonyl phosphatidylcholine in a dose-dependent manner, abolishing it almost completely at a concentration 8times as high as that of oxidized palmitoyl arachidonyl phosphatidylcholine. Oxidized palmitoyl arachidonyl phosphatidylcholine completely abolishes the inhibitory effect of low density lipoprotein-incorporated sphingomyelin on the enzyme activity at the oxidized palmitoyl arachidonyl phosphatidylcholine/sphingomyelin concentration ratio 1:2) [Korotaeva 2010]; EGTA (loss of hydrolytic activity) [Fonseca 2009]; pyrrolidine-1 (isoform cPLA2alpha inhibitor) [Ghomashchi 2010]; pyrrolidine-2 (isoform cPLA2alpha inhibitor) [Ghomashchi 2010]; suramin (the C-terminal region of the enzyme is crucial to the stabilization of the complex with suramin and consequently is a major structural determinant of the inhibitory action of suramin) [Aragao 2012]; methyl arachidonyl fluorophosphonate (induces hepatitis C viral replication deficiency, not reversible by arachidonic acid in vivo) [Xu 2012]; giripladib (i.e. Wyeth-2, the inhibition of phospholipase A2alpha reduces platelet adhesion and accumulation on collagen, it inhibits cPLA2alpha-mediated release of arachidonic acid from glycerophospholipid sources; inhibitor, reduces platelet adhesion and accumulation on collagen. Giripladib differentially affects P-selectin expression and GPIIbIIIa activation depending on the agonist employed. The levels of PAR4- and GPVI-mediated platelet activation are significantly reduced) [Duvernay 2015]; 1-[3-(4-octylphenoxy)-2-oxopropyl]-1H-indole-5-carboxylic acid [Arnsmann 2017]; 3-(2-methylpropanoyl)-1-[2-oxo-3-(4-phenoxyphenoxy)propyl]-1H-indole-5-carboxylic acid [Arnsmann 2017]; 3-(2-methylpropanoyl)-1-[3-(4-octylphenoxy)-2-oxopropyl]-1H-indole-5-carboxylic acid [Arnsmann 2017]; 3-(3-carboxypropanoyl)-1-[3-(4-octylphenoxy)-2-oxopropyl]-1H-indole-5-carboxylic acid [Arnsmann 2017]; 3-(4-hydroxybutanoyl)-1-[3-(4-octylphenoxy)-2-oxopropyl]-1H-indole-5-carboxylic acid [Arnsmann 2017]
Inhibitors (-) in Homo sapiens: 3-(4-methoxybutanoyl)-1-[3-(4-octylphenoxy)-2-oxopropyl]-1H-indole-5-carboxylic acid [Arnsmann 2017]; 3-(5-carboxypentanoyl)-1-[3-(4-octylphenoxy)-2-oxopropyl]-1H-indole-5-carboxylic acid [Arnsmann 2017]; 3-(6-hydroxyhexanoyl)-1-[3-(4-octylphenoxy)-2-oxopropyl]-1H-indole-5-carboxylic acid [Arnsmann 2017]; 3-(6-methoxyhexanoyl)-1-[3-(4-octylphenoxy)-2-oxopropyl]-1H-indole-5-carboxylic acid [Arnsmann 2017]; 3-butanoyl-1-[3-(4-octylphenoxy)-2-oxopropyl]-1H-indole-5-carboxylic acid [Arnsmann 2017]; 3-hexanoyl-1-[3-(4-octylphenoxy)-2-oxopropyl]-1H-indole-5-carboxylic acid [Arnsmann 2017]; diethyl 4-nitrophenyl phosphate [Fisher 2018]; no inhibition by bromoenol lactone [Fisher 2018]; 1-(1H-indazol-1-yl)-3-(4-phenoxyphenoxy)propan-2-one [Althaus 2016]; 1-(5-nitro-1H-indazol-1-yl)-3-(4-phenoxyphenoxy)propan-2-one [Althaus 2016]; 1-[2-oxo-3-(4-phenoxyphenoxy)propyl]-1H-indazole-5-carboxylic acid [Althaus 2016]; 2-hydroxy-N-[1-[2-oxo-3-(4-phenoxyphenoxy)propyl]-1H-indazol-5-yl]acetamide [Althaus 2016]; 2-methoxy-N-[1-[2-oxo-3-(4-phenoxyphenoxy)propyl]-1H-indazol-5-yl]acetamide [Althaus 2016]; methyl [1-[2-oxo-3-(4-phenoxyphenoxy)propyl]-1H-indazol-5-yl]carbamate [Althaus 2016]; indazole-5-carboxylic acids with 3-aryloxy-2-oxopropyl residues in position 1 are reported to be potent dual inhibitors of cytosolic phospholipase A2alpha and fatty acid amide hydrolase. The carboxylic acid functionality of the lead compounds is of special importance for a pronounced inhibition of cytosolic phospholipase A2alpha and fatty acid amide hydrolase [Althaus 2016]; N-cyclohexyl-N'-[1-[2-oxo-3-(4-phenoxyphenoxy)propyl]-1H-indazol-5-yl]urea [Althaus 2016]; N-ethyl-N'-[1-[2-oxo-3-(4-phenoxyphenoxy)propyl]-1H-indazol-5-yl]urea [Althaus 2016]; N-[1-[2-oxo-3-(4-phenoxyphenoxy)propyl]-1H-indazol-5-yl]acetamide [Althaus 2016]; phenyl [1-[2-oxo-3-(4-phenoxyphenoxy)propyl]-1H-indazol-5-yl]carbamate [Althaus 2016]
Ki in Homo sapiens: 0.0159 mM for SB435495 (isozyme Lp-PLA2) [Zhang 2006]; 0.00059 mM for thioetheramide phosphatidylcholine (in an aqueous buffer solution, pH 7.5, containing 94 mM KCl, 9 mM CaCl2, 24 mM Tris and 0.28 mM Triton-X 100) [Dreiseitel 2009]; 0.0021 mM for cyanidin (in an aqueous buffer solution, pH 7.5, containing 94 mM KCl, 9 mM CaCl2, 24 mM Tris and 0.28 mM Triton-X 100) [Dreiseitel 2009]; 0.0064 mM for malvidin (in an aqueous buffer solution, pH 7.5, containing 94 mM KCl, 9 mM CaCl2, 24 mM Tris and 0.28 mM Triton-X 100) [Dreiseitel 2009]; 0.01 mM for peonidin (in an aqueous buffer solution, pH 7.5, containing 94 mM KCl, 9 mM CaCl2, 24 mM Tris and 0.28 mM Triton-X 100) [Dreiseitel 2009]; 0.014 mM for petunidin (in an aqueous buffer solution, pH 7.5, containing 94 mM KCl, 9 mM CaCl2, 24 mM Tris and 0.28 mM Triton-X 100) [Dreiseitel 2009]; 0.018 mM for delphinidin (in an aqueous buffer solution, pH 7.5, containing 94 mM KCl, 9 mM CaCl2, 24 mM Tris and 0.28 mM Triton-X 100) [Dreiseitel 2009]; 0.325 mM for pelargonidin (in an aqueous buffer solution, pH 7.5, containing 94 mM KCl, 9 mM CaCl2, 24 mM Tris and 0.28 mM Triton-X 100) [Dreiseitel 2009]
IC50 in Homo sapiens: 0.000036 mM for 3-(3-acetamido-2-benzyl-2-ethylindolyl-5-oxy)propane phosphonic acid (LY311727, IC50 value of 36 nM, group IIa and V sPLA2) [Chen 1998]; 0.00003 mM for bromoenol lactone (plasmalogen-specific PLA2, suicide inhibitor, IC50 30nM) [Yang 1996]; 0.000035 mM for indole-5-carboxylic acid [Hess 2007]; 0.00012 mM for indole-5-carboxamide [Hess 2007]; 0.00031 mM for N-methyl-1-[3-(4-octylphenoxy)-2-oxopropyl]indole-5-sulfonamide [Hess 2007]; 0.00037 mM for N-methyl-1-[3-(4-octylphenoxy)-2-oxopropyl]indole-5-carboxamide [Hess 2007]; 0.00039 mM for 1-[3-(4-octylphenoxy)-2-oxopropyl]indole-5-sulfonamide [Hess 2007]; 0.0005 mM for 1-[5-(morpholine-4-carbonyl)indol-1-yl]-3-(4-octylphenoxy)propan-2-one [Hess 2007]; 0.0005 mM for N,N-dimethyl-1-[3-(4-octylphenoxy)-2-oxopropyl]indole-5-sulfonamide [Hess 2007]; 0.00084 mM for N,N-dimethyl-1-[3-(4-octylphenoxy)-2-oxopropyl]indole-5-carboxamide [Hess 2007]; 0.0011 mM for 1-(4-octylphenoxy)-3-[5-(1H-tetrazol-5-yl)indol-1-yl]propan-2-one [Hess 2007]; 0.0035 mM for 3-(1-[3-(4-octylphenoxy)-2-oxopropyl]indol-5-yl)-4,5-dihydro-1,2,4-oxadiazol-5-one [Hess 2007]; 0.01 mM for 5-(1-[3-(4-octylphenoxy)-2-oxopropyl]indol-5-ylmethylidene)thiazolidine-2,4-dione (above) [Hess 2007]; 0.003 mM for ochnaflavone (pH 9.0, 37°C, isozyme sPLA2-IIA) [Moon 2007]; 0.0035 mM for 3-[4-(4-oxo-4H-chromen-2-yl)phenyl]-2-phenyl-4H-chromen-4-one (pH 9.0, 37°C, isozyme sPLA2-IIA) [Moon 2007]; 0.006 mM for ochnaflavone (pH 9.0, 37°C, isozyme cPLA2) [Moon 2007]; 0.0065 mM for 6-[3-(4-oxo-4H-chromen-2-yl)phenyl]-2-phenyl-4H-chromen-4-one (pH 9.0, 37°C, isozyme sPLA2-V) [Moon 2007]; 0.0087 mM for ochnaflavone (pH 9.0, 37°C, isozyme sPLA2-V) [Moon 2007]; 0.009 mM for 6-[3-(4-oxo-4H-chromen-2-yl)phenyl]-2-phenyl-4H-chromen-4-one (pH 9.0, 37°C, isozyme cPLA2) [Moon 2007]; 0.011 mM for 2,2'-biphenyl-4,4'-diylbis(4H-chromen-4-one) (pH 9.0, 37°C, isozyme sPLA2-V) [Moon 2007]; 0.012 mM for 2,2'-biphenyl-4,4'-diylbis(4H-chromen-4-one) (pH 9.0, 37°C, isozyme cPLA2) [Moon 2007]; 0.013 mM for 2,2'-biphenyl-3,4'-diylbis(4H-chromen-4-one) (pH 9.0, 37°C, isozyme sPLA2-V) [Moon 2007]; 0.016 mM for amentoflavone (pH 9.0, 37°C, isozyme sPLA2-IIA) [Moon 2007]; 0.017 mM for 2,2'-biphenyl-3,4'-diylbis(4H-chromen-4-one) (pH 9.0, 37°C, isozyme cPLA2) [Moon 2007]; 0.018 mM for 3-[4-(4-oxo-4H-chromen-2-yl)phenyl]-2-phenyl-4H-chromen-4-one (pH 9.0, 37°C, isozyme sPLA2-V) [Moon 2007]; 0.02 mM for 2,2'-biphenyl-3,4'-diylbis(4H-chromen-4-one) (pH 9.0, 37°C, isozyme sPLA2-IIA) [Moon 2007]
IC50 in Homo sapiens: 0.023 mM for 6-[3-(4-oxo-4H-chromen-2-yl)phenyl]-2-phenyl-4H-chromen-4-one (pH 9.0, 37°C, isozyme sPLA2-IIA) [Moon 2007]; 0.024 mM for 2,2'-diphenyl-4H,4'H-6,6'-bichromene-4,4'-dione (pH 9.0, 37°C, isozyme sPLA2-IIA) [Moon 2007]; 0.024 mM for amentoflavone (pH 9.0, 37°C, isozyme sPLA2-V) [Moon 2007]; 0.028 mM for 6-[3-(4-oxo-4H-chromen-2-yl)phenyl]-2-phenyl-4H-chromen-4-one (pH 9.0, 37°C, isozyme sPLA2-X) [Moon 2007]; 0.039 mM for amentoflavone (pH 9.0, 37°C, isozyme cPLA2) [Moon 2007]; 0.042 mM for 2,2'-diphenyl-4H,4'H-6,6'-bichromene-4,4'-dione (pH 9.0, 37°C, isozyme sPLA2-V) [Moon 2007]; 0.048 mM for 6-[4-(4-oxo-4H-chromen-2-yl)phenyl]-2-phenyl-4H-chromen-4-one (pH 9.0, 37°C, isozyme cPLA2) [Moon 2007]; 0.05 mM for 6-[4-(4-oxo-4H-chromen-2-yl)phenyl]-2-phenyl-4H-chromen-4-one (pH 9.0, 37°C, isozyme sPLA2-V) [Moon 2007]; 0.064 mM for 2,2'-biphenyl-4,4'-diylbis(4H-chromen-4-one) (pH 9.0, 37°C, isozyme sPLA2-IIA) [Moon 2007]; 0.069 mM for 6-[4-(4-oxo-4H-chromen-2-yl)phenyl]-2-phenyl-4H-chromen-4-one (pH 9.0, 37°C, isozyme sPLA2-IIA) [Moon 2007]; 0.1 mM for 2,2'-diphenyl-4H,4'H-6,6'-bichromene-4,4'-dione (above, pH 9.0, 37°C, isozyme cPLA2) [Moon 2007]; 0.1 mM for 3-[4-(4-oxo-4H-chromen-2-yl)phenyl]-2-phenyl-4H-chromen-4-one (above, pH 9.0, 37°C, isozyme cPLA2) [Moon 2007]; 0.1 mM for 2,2'-biphenyl-3,4'-diylbis(4H-chromen-4-one) (above, pH 9.0, 37°C, isozyme sPLA2-V) [Moon 2007]; 0.1 mM for 2,2'-biphenyl-4,4'-diylbis(4H-chromen-4-one) (above, pH 9.0, 37°C, isozyme sPLA2-X) [Moon 2007]; 0.1 mM for 6-[4-(4-oxo-4H-chromen-2-yl)phenyl]-2-phenyl-4H-chromen-4-one (above, pH 9.0, 37°C, isozyme sPLA2-X) [Moon 2007]; 0.1 mM for 2,2'-diphenyl-4H,4'H-6,6'-bichromene-4,4'-dione (above, pH 9.0, 37°C, isozyme sPLA2-X) [Moon 2007]; 0.1 mM for 3-[4-(4-oxo-4H-chromen-2-yl)phenyl]-2-phenyl-4H-chromen-4-one (above, pH 9.0, 37°C, isozyme sPLA2-X) [Moon 2007]; 0.1 mM for amentoflavone (above, pH 9.0, 37°C, isozyme sPLA2IB2) [Moon 2007]; 0.1 mM for ochnaflavone (above, pH 9.0, 37°C, isozyme sPLA2IB2) [Moon 2007]; 0.1 mM for 2,2'-biphenyl-4,4'-diylbis(4H-chromen-4-one) (above, pH 9.0, 37°C, isozyme sPLA2IB2) [Moon 2007]; 0.1 mM for 2,2'-biphenyl-3,4'-diylbis(4H-chromen-4-one) (above, pH 9.0, 37°C, isozyme sPLA2IB2) [Moon 2007]; 0.1 mM for 6-[4-(4-oxo-4H-chromen-2-yl)phenyl]-2-phenyl-4H-chromen-4-one (above, pH 9.0, 37°C, isozyme sPLA2IB2) [Moon 2007]; 0.1 mM for 6-[3-(4-oxo-4H-chromen-2-yl)phenyl]-2-phenyl-4H-chromen-4-one (above, pH 9.0, 37°C, isozyme sPLA2IB2) [Moon 2007]
IC50 in Homo sapiens: 0.1 mM for 2,2'-diphenyl-4H,4'H-6,6'-bichromene-4,4'-dione (above, pH 9.0, 37°C, isozyme sPLA2IB2) [Moon 2007]; 0.1 mM for 3-[4-(4-oxo-4H-chromen-2-yl)phenyl]-2-phenyl-4H-chromen-4-one (above, pH 9.0, 37°C, isozyme sPLA2IB2) [Moon 2007]; 0.1 mM for amentoflavone (pH 9.0, 37°C, isozyme sPLA2-X) [Moon 2007]; 0.1 mM for ochnaflavone (pH 9.0, 37°C, isozyme sPLA2-X) [Moon 2007]; 0.00028 mM for 3-[4-[3-(decyloxy)-2-(tetradecyloxy)propoxy]benzyl]-1,2,4-oxadiazol-5(4H)-one (pH 7.5, isozyme hGIIA sPLA2) [Touaibia 2007]; 0.00028 mM for 3-[4-[3-(diphenylmethoxy)-2-(tetradecyloxy)propoxy]benzyl]-1,2,4-oxadiazol-5(4H)-one (pH 7.5, isozyme hGIIA sPLA2) [Touaibia 2007]; 0.00029 mM for 3-[4-[3-(4-butylphenoxy)-2-(tetradecyloxy)propoxy]benzyl]-1,2,4-oxadiazol-5(4H)-one (pH 7.5, isozyme hGIIA sPLA2) [Touaibia 2007]; 0.00055 mM for 3-[4-[3-(decyloxy)-2-(tetradecyloxy)propoxy]benzyl]-1,2,4-oxadiazol-5(4H)-one (pH 7.5, isozyme hGV sPLA2) [Touaibia 2007]; 0.0007 mM for (+-)-3-O-[4-(4,5-dihydro-5-oxo-1,2,4-4H-oxadiazol-3-yl)phenyl]-2-O-tetradecyl-1-O-triphenylmethylglycerol (pH 7.5, isozyme hGV sPLA2) [Touaibia 2007]; 0.0009 mM for (+-)-3-O-[4-(4,5-dihydro-5-oxo-1,2,4-4H-oxadiazol-3-yl)phenyl]-2-O-tetradecyl-1-O-triphenylmethylglycerol (pH 7.5, isozyme hGIIA sPLA2) [Touaibia 2007]; 0.001 mM for 3-[4-[3-(decyloxy)-2-(tetradecyloxy)propoxy]benzyl]-1,2,4-oxadiazol-5(4H)-one (pH 7.5, isozyme hGX sPLA2) [Touaibia 2007]; 0.0013 mM for (+-)-3-O-[4-(4,5-dihydro-5-oxo-1,2,4-4H-oxadiazol-3-yl)phenyl]-2-O-tetradecyl-1-O-triphenylmethylglycerol (pH 7.5, isozyme hGX sPLA2) [Touaibia 2007]; 0.002 mM for 3-[4-[3-(diphenylmethoxy)-2-(tetradecyloxy)propoxy]benzyl]-1,2,4-oxadiazol-5(4H)-one (pH 7.5, isozyme hGV sPLA2) [Touaibia 2007]; 0.0021 mM for 3,3'-[[2-(tetradecyloxy)propane-1,3-diyl]bis(oxybenzene-4,1-diylethane-2,1-diyl)]bis(1,2,4-oxadiazol-5(4H)-one) (pH 7.5, isozyme hGIIA sPLA2) [Touaibia 2007]; 0.0031 mM for 3,3'-[[3-(tetradecyloxy)propane-1,2-diyl]bis(oxybenzene-4,1-diylethane-2,1-diyl)]bis(1,2,4-oxadiazol-5(4H)-one) (pH 7.5, isozyme hGIIA sPLA2) [Touaibia 2007]; 0.0053 mM for 3-[4-[3-(diphenylmethoxy)-2-(tetradecyloxy)propoxy]benzyl]-1,2,4-oxadiazol-5(4H)-one (pH 7.5, isozyme hGX sPLA2) [Touaibia 2007]; 0.0058 mM for (+-)-3-O-[4-(4,5-dihydro-5-oxo-1,2,4-4H-oxadiazol-3-yl)phenyl]-2-O-tetradecyl-1-O-triphenylmethylglycerol (pH 7.5, isozyme hGIB sPLA2) [Touaibia 2007]; 0.0083 mM for 3-[4-[3-(pentyloxy)-2-(tetradecyloxy)propoxy]benzyl]-1,2,4-oxadiazol-5(4H)-one (pH 7.5, isozyme hGIIA sPLA2) [Touaibia 2007]
IC50 in Homo sapiens: 0.01 mM for 3-[4-[3-(decyloxy)-2-(tetradecyloxy)propoxy]benzyl]-1,2,4-oxadiazol-5(4H)-one (pH 7.5, isozyme hGIB sPLA2) [Touaibia 2007]; 0.012 mM for 3-[4-[3-(4-butylphenoxy)-2-(tetradecyloxy)propoxy]benzyl]-1,2,4-oxadiazol-5(4H)-one (pH 7.5, isozyme hGX sPLA2) [Touaibia 2007]; 0.014 mM for 3-[4-[3-(4-methylphenoxy)-2-(tetradecyloxy)propoxy]benzyl]-1,2,4-oxadiazol-5(4H)-one (pH 7.5, isozyme hGX sPLA2) [Touaibia 2007]; 0.0148 mM for 3-[4-[3-(4-methylphenoxy)-2-(tetradecyloxy)propoxy]benzyl]-1,2,4-oxadiazol-5(4H)-one (pH 7.5, isozyme hGIIA sPLA2) [Touaibia 2007]; 0.015 mM for 3-[4-[3-(4-butylphenoxy)-2-(tetradecyloxy)propoxy]benzyl]-1,2,4-oxadiazol-5(4H)-one (pH 7.5, isozyme hGIB sPLA2) [Touaibia 2007]; 0.018 mM for 3-[4-[3-(diphenylmethoxy)-2-(tetradecyloxy)propoxy]benzyl]-1,2,4-oxadiazol-5(4H)-one (pH 7.5, isozyme hGIB sPLA2) [Touaibia 2007]; 0.021 mM for 3,3'-[[3-(tetradecyloxy)propane-1,2-diyl]bis(oxybenzene-4,1-diylmethanediyl)]bis(1,2,4-oxadiazol-5(4H)-one) (pH 7.5, isozyme hGIIA sPLA2) [Touaibia 2007]; 0.022 mM for 3-[4-[3-(4-butylphenoxy)-2-(tetradecyloxy)propoxy]benzyl]-1,2,4-oxadiazol-5(4H)-one (pH 7.5, isozyme hGV sPLA2) [Touaibia 2007]; 0.0298 mM for 3-[4-[3-ethoxy-2-(tetradecyloxy)propoxy]benzyl]-1,2,4-oxadiazol-5(4H)-one (pH 7.5, isozyme hGIIA sPLA2) [Touaibia 2007]; 0.0305 mM for 3,3'-[[2-(pentyloxy)propane-1,3-diyl]bis(oxybenzene-4,1-diylethane-2,1-diyl)]bis(1,2,4-oxadiazol-5(4H)-one) (above, pH 7.5, isozyme hGIIA sPLA2) [Touaibia 2007]; 0.0477 mM for 3,3'-[[2-(tetradecyloxy)propane-1,3-diyl]bis(oxybenzene-4,1-diylmethanediyl)]bis(1,2,4-oxadiazol-5(4H)-one) (above, pH 7.5, isozyme hGIIA sPLA2) [Touaibia 2007]; 0.1 mM for 3-[4-[3-(4-methylphenoxy)-2-(tetradecyloxy)propoxy]benzyl]-1,2,4-oxadiazol-5(4H)-one (pH 7.5, isozyme hGIB sPLA2) [Touaibia 2007]; 0.1 mM for 3-[4-[3-(4-methylphenoxy)-2-(tetradecyloxy)propoxy]benzyl]-1,2,4-oxadiazol-5(4H)-one (pH 7.5, isozyme hGV sPLA2) [Touaibia 2007]; inhibition of cPLA2a activity in the isolated enzyme assay and in the cellular assay, overview [Fritsche 2008]; 0.000035 mM for 1-[3-(4-octylphenoxy)-2-oxopropyl]-2,3-dihydro-1H-indole-5-carboxylic acid (pH 7.4) [Fritsche 2008]; 0.0012 mM for 1-methyl 5-[3-(4-octylphenoxy)-2-oxopropoxy]-indole-2-carboxylic acid (pH 7.4) [Fritsche 2008]; 0.0015 mM for 1-(4-carboxybenzyl)-5-[3-(4-octylphenoxy)-2-oxopropoxy]indole-2-carboxylic acid (pH 7.4) [Fritsche 2008]; 0.0021 mM for 5-[3-(4-octylphenoxy)-2-oxopropoxy]-1-propylindole-2-carboxylic acid (pH 7.4) [Fritsche 2008]
IC50 in Homo sapiens: 0.0023 mM for (6Z,9Z,12Z,15Z)-1,1,1-trifluorohenicosa-6,9,12,15-tetraen-2-one (pH 7.4) [Fritsche 2008]; 0.0033 mM for 5-[3-(4-octylphenoxy)-2-oxopropoxy]indole-2-carboxylic acid (pH 7.4) [Fritsche 2008]; 0.01 mM for 1-benzyl-5-[3-(4-octylphenoxy)-2-oxopropoxy]-indole-2-carboxylic acid (pH 7.4) [Fritsche 2008]; 0.01 mM for 1-hexyl-5-[3-(4-octylphenoxy)-2-oxopropoxy]indole-2-carboxylic acid (above, pH 7.4) [Fritsche 2008]; 0.01 mM for 1-(2-dimethylaminoethyl)-5-[3-(4-octylphenoxy)-2-oxopropoxy]indole-2-carboxylic acid (above, pH 7.4) [Fritsche 2008]; 0.3 mM for 1-(carboxymethyl)-5-[3-(4-octylphenoxy)-2-oxopropoxy]indole-2-carboxylic acid (pH 7.4) [Fritsche 2008]; 0.4 mM for 1-(carboxypropyl)-5-[3-(4-octylphenoxy)-2-oxopropoxy]indole-2-carboxylic acid (pH 7.4) [Fritsche 2008]; 0.6 mM for 1-(carboxypentyl)-5-[3-(4-octylphenoxy)-2-oxopropoxy]indole-2-carboxylic acid (pH 7.4) [Fritsche 2008]; 0.0001 mM for annexin A2-p11 heterotetramer (pH 7.4, 37°C, recombinant enzyme) [Tian 2008]; IC50 values of diverse isozymes, overview [Oslund 2008]; 0.000007 mM for 2-([3-[amino(oxo)acetyl]-1-benzyl-2-ethyl-1H-indol-4-yl]oxy)-N-(phenylsulfonyl)acetamide (isozyme sPLA2 group IIE) [Oslund 2008]; 0.000007 mM for 2-([3-[amino(oxo)acetyl]-1-benzyl-2-(2-methylpropyl)-1H-indol-4-yl]oxy)-N-(methylsulfonyl)propanamide (isozyme sPLA2 group IIX) [Oslund 2008]; 0.000007 mM for 2-(3-(2-amino-2-oxoacetyl)-1-benzyl-2-ethyl-1H-6,7-benzoindol-4-yloxy)acetic acid (isozymes sPLA2 group IIE and IID) [Oslund 2008]; 0.000009 mM for 2-[1-benzyl-4-(2-oxopropoxy)-2-propyl-1H-indol-3-yl]-2-oxoacetamide (isozyme sPLA2 group IIE) [Oslund 2008]; 0.00001 mM for indoxam (isozyme sPLA2 group IIE) [Oslund 2008]; 0.00001 mM for ([3-[amino(oxo)acetyl]-1-benzyl-2-(2-methylpropyl)-1H-benzo[g]indol-4-yl]oxy)acetic acid (isozyme sPLA2 group IIX) [Oslund 2008]; 0.000011 mM for 2-([3-[amino(oxo)acetyl]-1-benzyl-2-(2-methylpropyl)-1H-indol-4-yl]oxy)-N-[(2-methylphenyl)sulfonyl]propanamide (isozyme sPLA2 group IIX) [Oslund 2008]; 0.000014 mM for 2-(1-benzyl-2-ethyl-4-methoxy-1H-benzo[g]indol-3-yl)-2-oxoacetamide (isozyme sPLA2 group IIA) [Oslund 2008]; 0.000014 mM for 2-([3-[amino(oxo)acetyl]-1-benzyl-2-(2-methylpropyl)-1H-indol-4-yl]oxy)-N-[(2-chlorophenyl)sulfonyl]propanamide (isozyme sPLA2 group IIX) [Oslund 2008]; 0.000016 mM for 2-([3-[amino(oxo)acetyl]-1-benzyl-2-ethyl-1H-benzo[g]indol-4-yl]oxy)-N-(phenylsulfonyl)acetamide (isozyme sPLA2 group IIE) [Oslund 2008]; 0.000021 mM for 2-([3-[amino(oxo)acetyl]-1-benzyl-2-(2-methylpropyl)-1H-indol-4-yl]oxy)-N-(phenylsulfonyl)acetamide (isozyme sPLA2 group IIX) [Oslund 2008]
IC50 in Homo sapiens: 0.00003 mM for 2-([3-[amino(oxo)acetyl]-1-benzyl-2-(2-methylpropyl)-1H-benzo[g]indol-4-yl]oxy)-N-(phenylsulfonyl)acetamide (isozyme sPLA2 group IIX) [Oslund 2008]; 0.00003 mM for 2-([3-[amino(oxo)acetyl]-1-benzyl-2-(2-methylpropyl)-1H-indol-4-yl]oxy)-N-[(trifluoromethyl)sulfonyl]propanamide (isozyme sPLA2 group IIX) [Oslund 2008]; 0.000035 mM for 2-[3-(biphenyl-2-ylmethyl)-2-ethyl-8-methoxyindolizin-1-yl]-2-oxoacetamide (isozyme sPLA2 group IIA) [Oslund 2008]; 0.00005 mM for LY315920 (isozyme sPLA2 group IIE) [Oslund 2008]; 0.00005 mM for 2-[1-benzyl-2-(2-methylpropyl)-4-(2-oxopropoxy)-1H-indol-3-yl]-2-oxoacetamide (isozyme sPLA2 group IIX) [Oslund 2008]; 0.00007 mM for 2-([3-[amino(oxo)acetyl]-1-benzyl-2-(2-methylpropyl)-1H-indol-4-yl]oxy)-N-[[2-(trifluoromethyl)phenyl]sulfonyl]propanamide (isozyme sPLA2 group IIX) [Oslund 2008]; 0.00008 mM for 2-([3-[amino(oxo)acetyl]-1-benzyl-2-(2-methylpropyl)-1H-indol-4-yl]oxy)-N-(phenylsulfonyl)propanamide (isozyme sPLA2 group IIX) [Oslund 2008]; 0.00014 mM for 2-([3-[amino(oxo)acetyl]-1-benzyl-2-(2-methylpropyl)-1H-indol-4-yl]oxy)-N-[(3-chlorophenyl)sulfonyl]propanamide (isozyme sPLA2 group IIX) [Oslund 2008]; 0.00032 mM for 2-([3-[amino(oxo)acetyl]-1-benzyl-2-(2-methylpropyl)-1H-indol-4-yl]oxy)-N-[(4-methylphenyl)sulfonyl]propanamide (isozyme sPLA2 group IIX) [Oslund 2008]; 0.00054 mM for 2-([3-[amino(oxo)acetyl]-1-benzyl-2-(2-methylpropyl)-1H-indol-4-yl]oxy)-N-[(4-chlorophenyl)sulfonyl]propanamide (isozyme sPLA2 group IIX) [Oslund 2008]; 0.00097 mM for ([1-[amino(oxo)acetyl]-3-(biphenyl-2-ylmethyl)-2-(2-methylpropyl)indolizin-8-yl]oxy)acetic acid (isozyme sPLA2 group IIF) [Oslund 2008]; 0.009 mM for 2-[3-(biphenyl-2-ylmethyl)-2-ethyl-8-(2-oxopropoxy)indolizin-1-yl]-2-oxoacetamide (isozyme sPLA2 group IIE) [Oslund 2008]; 0.000005 mM for 1-[3-(4-octylphenoxy)-2-oxopropyl]indazole-5-carboxylic acid [Bovens 2009]; 0.000016 mM for 1-[3-(4-octylphenoxy)-2-oxopropyl]-1H-benzotriazole-6-carboxylic acid [Bovens 2009]; 0.000026 mM for 1-[3-(4-octylphenoxy)-2-oxopropyl]-1H-benzotriazole-5-carboxylic acid [Bovens 2009]; 0.000026 mM for 1-[3-(4-octylphenoxy)-2-oxopropyl]indazole-6-carboxylic acid [Bovens 2009]; 0.000035 mM for 1-[3-(4-octylphenoxy)-2-oxopropyl]indole-5-carboxylic acid [Bovens 2009]; 0.000085 mM for 1-[3-(4-octylphenoxy)-2-oxopropyl]benzimidazole-6-carboxylic acid [Bovens 2009]; 0.00015 mM for 1-[3-(4-octylphenoxy)-2-oxopropyl]benzimidazole-5-carboxylic acid [Bovens 2009]; 0.0011 mM for 1-[3-(4-octylphenoxy)-2-oxopropyl]indole-6-carboxylic acid [Bovens 2009]

Enzyme: EC 3.1.1.4: phospholipase A2.

References:
[Chen 1998] Chen, D.; Dennis, E.A. Expression and characterization of human group V phospholipase A2 (1998), Biochim. Biophys. Acta, 1394, 57-64.
[Yang 1996] Yang, H.C.; Farooqui, A.A.; Horrocks, L.A. Characterization of plasmalogen-selective phospholipase A2 from bovine brain (1996), Adv. Exp. Med. Biol., 416, 309-313.
[Hess 2007] Hess, M.; Schulze Elfringhoff, A.; Lehr, M. 1-(5-Carboxy- and 5-carbamoylindol-1-yl)propan-2-ones as inhibitors of human cytosolic phospholipase A2alpha: bioisosteric replacement of the carboxylic acid and carboxamide moiety (2007), Bioorg. Med. Chem., 15, 2883-2891.
[Moon 2007] Moon, T.C.; Quan, Z.; Kim, J.; Kim, H.P.; Kudo, I.; Murakami, M.; Park, H.; Chang, H.W. Inhibitory effect of synthetic C-C biflavones on various phospholipase A2s activity (2007), Bioorg. Med. Chem., 15, 7138-7143.
[Touaibia 2007] Touaibia, M.; Djimde, A.; Cao, F.; Boilard, E.; Bezzine, S.; Lambeau, G.; Redeuilh, C.; Lamouri, A.; Massicot, F.; Chau, F.; Dong, C.Z.; Heymans, F. Inhibition of secreted phospholipase A2. 4-glycerol derivatives of 4,5-dihydro-3-(4-tetradecyloxybenzyl)-1,2,4-4H-oxadiazol-5-one with broad activities (2007), J. Med. Chem., 50, 1618-1626.
[Zhang 2006] Zhang, F.; Wang, Y. Cloning, expression, and purification of lipoprotein-associated phospholipase A2 in Pichia pastoris (2006), Mol. Biotechnol., 33, 29-36.
[Fritsche 2008] Fritsche, A.; Elfringhoff, A.S.; Fabian, J.; Lehr, M. 1-(2-Carboxyindol-5-yloxy)propan-2-ones as inhibitors of human cytosolic phospholipase A2alpha: synthesis, biological activity, metabolic stability, and solubility (2008), Bioorg. Med. Chem., 16, 3489-3500.
[Tian 2008] Tian, W.; Wijewickrama, G.T.; Kim, J.H.; Das, S.; Tun, M.P.; Gokhale, N.; Jung, J.W.; Kim, K.P.; Cho, W. Mechanism of regulation of group IVA phospholipase A2 activity by Ser727 phosphorylation (2008), J. Biol. Chem., 283, 3960-3971.
[Oslund 2008] Oslund, R.C.; Cermak, N.; Gelb, M.H. Highly specific and broadly potent inhibitors of mammalian secreted phospholipases A2 (2008), J. Med. Chem., 51, 4708-4714.
[Bovens 2009] Bovens, S.; Kaptur, M.; Elfringhoff, A.S.; Lehr, M. 1-(5-Carboxyindol-1-yl)propan-2-ones as inhibitors of human cytosolic phospholipase A2alpha: synthesis and properties of bioisosteric benzimidazole, benzotriazole and indazole analogues (2009), Bioorg. Med. Chem. Lett., 19, 2107-2111.
[Barbayianni 2009] Barbayianni, E.; Stephens, D.; Grkovich, A.; Magrioti, V.; Hsu, Y.H.; Dolatzas, P.; Kalogiannidis, D.; Dennis, E.A.; Kokotos, G. 2-Oxoamide inhibitors of phospholipase A2 activity and cellular arachidonate release based on dipeptides and pseudodipeptides (2009), Bioorg. Med. Chem., 17, 4833-4843.
[Wang 2010] Wang, W.Y.; Li, J.; Yang, D.; Xu, W.; Zha, R.P.; Wang, Y.P. OxLDL stimulates lipoprotein-associated phospholipase A2 expression in THP-1 monocytes via PI3K and p38 MAPK pathways (2010), Cardiovasc. Res., 85, 845-852.
[Chalbot 2009] Chalbot, S.; Zetterberg, H.; Blennow, K.; Fladby, T.; Grundke-Iqbal, I.; Iqbal, K. Cerebrospinal fluid secretory Ca2+-dependent phospholipase A2 activity is increased in Alzheimer disease (2009), Clin. Chem., 55, 2171-2179.
[Garcia-Garcia 2009] Garcia-Garcia, H.M.; Serruys, P.W. Phospholipase A2 inhibitors (2009), Curr. Opin. Lipidol., 20, 327-332.
[Dharmappa 2010] Dharmappa, K.K.; Mohamed, R.; Shivaprasad, H.V.; Vishwanath, B.S. Genistein, a potent inhibitor of secretory phospholipase A2: a new insight in down regulation of inflammation (2010), Inflammopharmacology, 18, 25-31.
[Gubern 2008] Gubern, A.; Casas, J.; Barcelo-Torns, M.; Barneda, D.; de la Rosa, X.; Masgrau, R.; Picatoste, F.; Balsinde, J.; Balboa, M.A.; Claro, E. Group IVA phospholipase A2 is necessary for the biogenesis of lipid droplets (2008), J. Biol. Chem., 283, 27369-27382.
[Lee 2010] Lee, C.W.; Lee, I.T.; Lin, C.C.; Lee, H.C.; Lin, W.N.; Yang, C.M. Activation and induction of cytosolic phospholipase A2 by IL-1beta in human tracheal smooth muscle cells: role of MAPKs/p300 and NF-kappaB (2010), J. Cell. Biochem., 109, 1045-1056.
[Mouchlis 2010] Mouchlis, V.D.; Mavromoustakos, T.M.; Kokotos, G. Design of new secreted phospholipase A2 inhibitors based on docking calculations by modifying the pharmacophore segments of the FPL67047XX inhibitor (2010), J. Comput. Aided Mol. Des., 24, 107-115.
[Casas 2009] Casas, J.; Meana, C.; Esquinas, E.; Valdearcos, M.; Pindado, J.; Balsinde, J.; Balboa, M.A. Requirement of JNK-mediated phosphorylation for translocation of group IVA phospholipase A2 to phagosomes in human macrophages (2009), J. Immunol., 183, 2767-2774.
[Ayilavarapu 2010] Ayilavarapu, S.; Kantarci, A.; Fredman, G.; Turkoglu, O.; Omori, K.; Liu, H.; Iwata, T.; Yagi, M.; Hasturk, H.; Van Dyke, T.E. Diabetes-induced oxidative stress is mediated by Ca2+-independent phospholipase A2 in neutrophils (2010), J. Immunol., 184, 1507-1515.
[Meliton 2010] Meliton, A.Y.; Munoz, N.M.; Meliton, L.N.; Binder, D.C.; Osan, C.M.; Zhu, X.; Dudek, S.M.; Leff, A.R. Cytosolic group IVa phospholipase A2 mediates IL-8/CXCL8-induced transmigration of human polymorphonuclear leukocytes in vitro (2010), J. Inflamm., 7, 14.
[Burke 2009c] Burke, J.; Dennis, E. Phospholipase A2 structure/function, mechanism, and signaling (2009), J. Lipid Res., 50 Suppl, S237-S242.
[Dreiseitel 2009] Dreiseitel, A.; Korte, G.; Schreier, P.; Oehme, A.; Locher, S.; Hajak, G.; Sand, P.G. sPhospholipase A(2) is inhibited by anthocyanidins (2009), J. Neural Transm., 116, 1071-1077.
[Korotaeva 2010] Korotaeva, A.A.; Samoilova, E.V.; Piksina, G.F.; Prokazova, N.V. Oxidized phosphatidylcholine stimulates activity of secretory phospholipase A2 group IIA and abolishes sphingomyelin-induced inhibition of the enzyme (2010), Prostaglandins Other Lipid Mediat., 91, 38-41.
[Fonseca 2009] Fonseca, R.G.; Ferreira, T.L.; Ward, R.J. Refolding and purification of the human secreted group IID phospholipase A2 expressed as inclusion bodies in Escherichia coli (2009), Protein Expr. Purif., 67, 82-87.
[Ghomashchi 2010] Ghomashchi, F.; Naika, G.S.; Bollinger, J.G.; Aloulou, A.; Lehr, M.; Leslie, C.C.; Gelb, M.H. Interfacial kinetic and binding properties of mammalian group IVB phospholipase A2 (cPLA2beta) and comparison with the other cPLA2 isoforms (2010), J. Biol. Chem., 285, 36100-36111.
[Aragao 2012] Aragao, E.A.; Vieira, D.S.; Chioato, L.; Ferreira, T.L.; Lourenzoni, M.R.; Silva, S.R.; Ward, R.J. Characterization of suramin binding sites on the human group IIA secreted phospholipase A2 by site-directed mutagenesis and molecular dynamics simulation (2012), Arch. Biochem. Biophys., 519, 17-22.
[Xu 2012] Xu, S.; Pei, R.; Guo, M.; Han, Q.; Lai, J.; Wang, Y.; Wu, C.; Zhou, Y.; Lu, M.; Chen, X. Cytosolic phospholipase A2 gamma is involved in hepatitis C virus replication and assembly (2012), J. Virol., 86, 13025-13037.
[Duvernay 2015] Duvernay, M.T.; Matafonov, A.; Lindsley, C.W.; Hamm, H.E. Platelet lipidomic profiling novel insight into cytosolic phospholipase A2alpha activity and its role in human platelet activation (2015), Biochemistry, 54, 5578-5588 .
[Arnsmann 2017] Arnsmann, M.; Hanekamp, W.; Elfringhoff, A.S.; Lehr, M. Structure-activity relationship studies on 1-(2-oxopropyl)indole-5-carboxylic acids acting as inhibitors of cytosolic phospholipase A2. Effect of substituents at the indole 3-position on activity, solubility, and metabolic stability (2017), Eur. J. Med. Chem., 125, 1107-1114 .
[Fisher 2018] Fisher, A.B. The phospholipase A2 activity of peroxiredoxin 6 (2018), J. Lipid Res., 59, 1132-1147 .
[Althaus 2016] Althaus, J.; Hake, T.; Hanekamp, W.; Lehr, M. 1-(5-Carboxyindazol-1-yl)propan-2-ones as dual inhibitors of cytosolic phospholipase A2? and fatty acid amide hydrolase bioisosteric replacement of the carboxylic acid moiety (2016), J. Enzyme Inhib. Med. Chem., 31, 131-140 .